MNXR205262: reaction in the MetaNetX namespace

Reaction: diphosphate + 10,11-dihydro-LTB4-CoA + AMP = ATP + CoA + 10,11-dihydro-leukotriene B4
Mass and charge balanced.
Compounds:
- diphosphate (MNXM11; chebi:33019), HO7P2, charge -3, SMILES [H]OP(=O)([O-])OP(=O)([O-])[O-]
- 10,11-dihydro-LTB4-CoA (MNXM1560426; vmhM:CE5969), C41H64N7O19P3S, charge -4, SMILES CCCCC/C=C\C[C@H](O)CC/C=C/C=C/[C@H](O)CCCC(=O)SCCN=C([O-])CCN=C([O-])[C@@H](O)C(C)(C)COP(=O)(O)OP(=O)(O)OC[C@@H]1O[C@H](N2C=NC3=C(N)N=CN=C32)[C@@H](O)[C@H]1OP(=O)([O-])[O-]
- AMP (MNXM728294; chebi:456215), C10H12N5O7P, charge -2, SMILES NC1=NC=NC2=C1N=CN2[C@@H]1O[C@H](COP(=O)([O-])[O-])[C@@H](O)[C@H]1O
- ATP (MNXM3; chebi:30616), C10H12N5O13P3, charge -4, SMILES NC1=NC=NC2=C1N=CN2[C@@H]1O[C@H](COP(=O)([O-])OP(=O)([O-])OP(=O)([O-])[O-])[C@@H](O)[C@H]1O
- CoA (MNXM727276; chebi:57287), C21H32N7O16P3S, charge -4, SMILES CC(C)(COP(=O)([O-])OP(=O)([O-])OC[C@H]1O[C@@H](N2C=NC3=C2N=CN=C3N)[C@H](O)[C@@H]1OP(=O)([O-])[O-])[C@@H](O)C(=O)NCCC(=O)NCCS
- 10,11-dihydro-leukotriene B4 (MNXM734227; biggM:CE4987), C20H33O4, charge -1, SMILES CCCCC/C=C\C[C@H](O)CC/C=C/C=C\[C@H](O)CCCC(=O)[O-]

The same reaction in each source database:
- VMH HMR_1264: Coenzyme A + ATP + 10,11-dihydro-leukotriene B4 => AMP + Diphosphate + 10,11-dihydro-LTB4-CoA
- VMH HMR_1266: Coenzyme A + ATP + 10,11-dihydro-leukotriene B4 => AMP + Diphosphate + 10,11-dihydro-LTB4-CoA
- VMH RE3446C: ATP + Coenzyme A + 10,11-dihydro-leukotriene B4 => AMP + Diphosphate + 10,11-dihydro-LTB4-CoA
